Protein: Cacybp (calcyclin binding protein)
Species: Mus musculus
Database: PhosphoSitePlus regulatory sites
Protein type: Adaptor/scaffold; Ubiquitin conjugating system
UniProt: Q9CXW3

Modified sites with a known effect (1):
- T184 phosphorylation: KEKPSYDtEADPSEG | domain SGS | function: enzymatic activity, inhibited | process: signaling pathway regulation | note: ERK and Elk-1 | PMID 26085436
